Pathway figure: Efficacy of Triphala extracts on the changes of obese fecal microbiome and metabolome in the human gut model
Paper: Efficacy of Triphala extracts on the changes of obese fecal microbiome and metabolome in the human gut model. Pincha Kwandee, et al. J Tradit Complement Med. 2023 Mar;13(2):207-217. PMC10037071, F6

Caption: Metabolic pathway of vitamin B6 metabolism. The metabolite in the light green box represents the positively identified metabolite that matched to mzCloud or ChemSpider compound databases, the orange box represents the putatively identified metabolite, the blue box represents the metabolite that relates to this pathway (not found in this study), and the box plots of identified metabolites are displayed beside the corresponding metabolites. TP, Triphala extracts group; C, control group.
